JWS Online model smallbone18


A model of yeast glycolysis based on a consistent kinetic characterisation of all its enzymes.

  • Kieran Smallbone
  • Hanan L Messiha
  • Kathleen M Carroll
  • Catherine L Winder
  • Naglis Malys
  • Warwick B Dunn
  • Ettore Murabito
  • Neil Swainston
  • Joseph O Dada
  • Farid Khan
  • Pınar Pir
  • Evangelos Simeonidis
  • Irena Spasić
  • Jill Wishart
  • Dieter Weichart
  • Neil W Hayes
  • Daniel Jameson
  • David S Broomhead
  • Stephen G Oliver
  • Simon J Gaskell
  • John E G McCarthy
  • Norman W Paton
  • Hans V Westerhoff
  • Douglas B Kell
  • Pedro Mendes
FEBS Lett. 2013; 587 (17): 2832-2841
Abstract
We present an experimental and computational pipeline for the generation of kinetic models of metabolism, and demonstrate its application to glycolysis in Saccharomyces cerevisiae. Starting from an approximate mathematical model, we employ a "cycle of knowledge" strategy, identifying the steps with most control over flux. Kinetic parameters of the individual isoenzymes within these steps are measured experimentally under a standardised set of conditions. Experimental strategies are applied to establish a set of in vivo concentrations for isoenzymes and metabolites. The data are integrated into a mathematical model that is used to predict a new set of metabolite concentrations and reevaluate the control properties of the system. This bottom-up modelling study reveals that control over the metabolic network most directly involved in yeast glycolysis is more widely distributed than previously thought.

Compartments (id, dimensions, size)
default_compartment 3.0 1.0
Species (id, initial quantity, compartment)
ACE 223.000253398294
ADP 1.29
AMP 0.44
ATP 4.29
AcAld 0.178140579850657
BPG 0.000736873499865602
DHAP 1.1613768527467
EtOH 221.890311417536
F16bP 4.58321859006931
F6P 0.235441221891221
G1P 0.539248506344921
G3P 0.274002929191284
G6P 0.772483203645216
GAP 0.315891028770503
GLC 6.28000179338242
GLCx 74.0
GLY 0.15
NAD 1.50329030201531
NADH 0.0867096979846952
P2G 0.0677379081099344
P3G 0.469825011134444
PEP 0.610005413358042
PYR 2.10847140717419
SUC 0.0
T6P 0.02
TRH 0.0153878853696526
UDG 0.467246194874247
UDP 0.2815
UTP 0.6491

Reactions (id, equation, then rate law)
ADHADH1 AcAld + NADH = NAD + EtOH

(ADH1*ADHADH1kcat*(-((EtOH*NAD)/(ADHADH1Kacald*ADHADH1Kinadh*KeqADH)) + (AcAld*NADH)/(ADHADH1Kacald*ADHADH1Kinadh)))/(1 + (ADHADH1Knad*EtOH)/(ADHADH1Ketoh*ADHADH1Kinad) + (ADHADH1Knadh*AcAld)/(ADHADH1Kacald*ADHADH1Kinadh) + NAD/ADHADH1Kinad + (EtOH*NAD)/(ADHADH1Ketoh*ADHADH1Kinad) + (ADHADH1Knadh*AcAld*NAD)/(ADHADH1Kacald*ADHADH1Kinad*ADHADH1Kinadh) + (EtOH*AcAld*NAD)/(ADHADH1Ketoh*ADHADH1Kiacald*ADHADH1Kinad) + NADH/ADHADH1Kinadh + (ADHADH1Knad*EtOH*NADH)/(ADHADH1Ketoh*ADHADH1Kinad*ADHADH1Kinadh) + (AcAld*NADH)/(ADHADH1Kacald*ADHADH1Kinadh) + (EtOH*AcAld*NADH)/(ADHADH1Kacald*ADHADH1Kietoh*ADHADH1Kinadh))
ADHADH5 AcAld + NADH = NAD + EtOH

(ADH5*ADHADH5kcat*(-((EtOH*NAD)/(ADHADH5Kacald*ADHADH5Kinadh*KeqADH)) + (AcAld*NADH)/(ADHADH5Kacald*ADHADH5Kinadh)))/(1 + (ADHADH5Knad*EtOH)/(ADHADH5Ketoh*ADHADH5Kinad) + (ADHADH5Knadh*AcAld)/(ADHADH5Kacald*ADHADH5Kinadh) + NAD/ADHADH5Kinad + (EtOH*NAD)/(ADHADH5Ketoh*ADHADH5Kinad) + (ADHADH5Knadh*AcAld*NAD)/(ADHADH5Kacald*ADHADH5Kinad*ADHADH5Kinadh) + (EtOH*AcAld*NAD)/(ADHADH5Ketoh*ADHADH5Kiacald*ADHADH5Kinad) + NADH/ADHADH5Kinadh + (ADHADH5Knad*EtOH*NADH)/(ADHADH5Ketoh*ADHADH5Kinad*ADHADH5Kinadh) + (AcAld*NADH)/(ADHADH5Kacald*ADHADH5Kinadh) + (EtOH*AcAld*NADH)/(ADHADH5Kacald*ADHADH5Kietoh*ADHADH5Kinadh))
AK {2.0}ADP = AMP + ATP

AKk*(ADP^2 - (AMP*ATP)/AKKeq)
ATPase ATP = ADP

(ATPaseVmax*ATP)/(ATPaseKatp*(1 + ATP/ATPaseKatp))
ENOENO1 P2G = PEP

(ENO1*ENOENO1kcat*(P2G/ENOENO1Kp2g - PEP/(ENOENO1Kp2g*KeqENO)))/(1 + P2G/ENOENO1Kp2g + PEP/ENOENO1Kpep)
ENOENO2 P2G = PEP

(ENO2*ENOENO2kcat*(P2G/ENOENO2Kp2g - PEP/(ENOENO2Kp2g*KeqENO)))/(1 + P2G/ENOENO2Kp2g + PEP/ENOENO2Kpep)
FBA F16bP = DHAP + GAP

(FBA1*FBAkcat*(F16bP/FBAKf16bp - (DHAP*GAP)/(FBAKeq*FBAKf16bp)))/(1 + DHAP/FBAKdhap + F16bP/FBAKf16bp + GAP/FBAKgap + (DHAP*GAP)/(FBAKdhap*FBAKgap) + (F16bP*GAP)/(FBAKf16bp*FBAKigap))
GPD GPD DHAP + NADH = G3P + NAD

GPDVmax * (-(G3P * NAD / GPDKeq) + DHAP * NADH) / (GPDKdhap * GPDKnadh * (1 + ADP / GPDKadp + ATP / GPDKatp + F16bP / GPDKfbp) * (1 + DHAP / GPDKdhap + G3P / GPDKg3p) * (1 + NAD / GPDKnad + NADH / GPDKnadh))
GPM P3G = P2G

(GPM1*GPMkcat*(-(P2G/(GPMKeq*GPMKp3g)) + P3G/GPMKp3g))/(1 + P2G/GPMKp2g + P3G/GPMKp3g)
GPP G3P = GLY

(GPPVmax*G3P)/(GPPKg3p*(1 + G3P/GPPKg3p))
HXKGLK1 ATP + GLC = ADP + G6P

(GLK1*HXKGLK1kcat*(-((ADP*G6P)/(HXKGLK1Katp*HXKGLK1Kglc*KeqHXK)) + (ATP*GLC)/(HXKGLK1Katp*HXKGLK1Kglc)))/((1 + ADP/HXKGLK1Kadp + ATP/HXKGLK1Katp)*(1 + G6P/HXKGLK1Kg6p + GLC/HXKGLK1Kglc))
HXKHXK1 HXKHXK1 ATP + GLC = ADP + G6P

HXK1 * HXKHXK1kcat * (-(ADP * G6P / (HXKHXK1Katp * HXKHXK1Kglc * KeqHXK)) + ATP * GLC / (HXKHXK1Katp * HXKHXK1Kglc)) / ((1 + ADP / HXKHXK1Kadp + ATP / HXKHXK1Katp) * (1 + G6P / HXKHXK1Kg6p + GLC / HXKHXK1Kglc + T6P / HXKHXK1Kit6p))
HXKHXK2 HXKHXK2 ATP + GLC = ADP + G6P

HXK2 * HXKHXK2kcat * (-(ADP * G6P / (HXKHXK2Katp * HXKHXK2Kglc * KeqHXK)) + ATP * GLC / (HXKHXK2Katp * HXKHXK2Kglc)) / ((1 + ADP / HXKHXK2Kadp + ATP / HXKHXK2Katp) * (1 + G6P / HXKHXK2Kg6p + GLC / HXKHXK2Kglc + T6P / HXKHXK2Kit6p))
HXT GLCx = GLC

(HXTVmax*(GLCx - GLC))/(HXTKglc*(1 + GLCx/HXTKglc + GLC/HXTKglc + (GLCx*HXTKi*GLC)/HXTKglc^2))
PDCPDC1 PYR = AcAld

(PDC1*PDCPDC1kcat*PYR)/(PDCPDC1Kpyr*(1 + PYR/PDCPDC1Kpyr))
PDCPDC5 PYR = AcAld

(PDC5*PDCPDC5kcat*PYR)/(PDCPDC5Kpyr*(1 + PYR/PDCPDC5Kpyr))
PDCPDC6 PYR = AcAld

(PDC6*PDCPDC6kcat*PYR)/(PDCPDC6Kpyr*(1 + PYR/PDCPDC6Kpyr))
PFK PFK ATP + F6P = ADP + F16bP

PFKgR * PFKkcat * (PFK1 + PFK2 - Abs(PFK1 - PFK2)) * ATP * (1 - ADP * F16bP / (PFKKeq * ATP * F6P)) * F6P * (1 + ADP / PFKKadp + ATP / PFKKatp + F16bP / PFKKf16 + PFKgR * ADP * F16bP / (PFKKadp * PFKKf16) + F6P / PFKKf6p + PFKgR * ATP * F6P / (PFKKatp * PFKKf6p)) / (2 * PFKKatp * PFKKf6p * (PFKL0 * (1 + PFKCamp * AMP / PFKKamp)^2 * (1 + PFKCatp * ATP / PFKKatp)^2 * (1 + PFKCiatp * ATP / PFKKiatp)^2 * (1 + F26bP * PFKCf26 / PFKKf26 + PFKCf16 * F16bP / PFKKf16)^2 / ((1 + AMP / PFKKamp)^2 * (1 + ATP / PFKKiatp)^2 * (1 + F26bP / PFKKf26 + F16bP / PFKKf16)^2) + (1 + ADP / PFKKadp + ATP / PFKKatp + F16bP / PFKKf16 + PFKgR * ADP * F16bP / (PFKKadp * PFKKf16) + F6P / PFKKf6p + PFKgR * ATP * F6P / (PFKKatp * PFKKf6p))^2))
PGI G6P = F6P

(PGI1*PGIkcat*(-(F6P/(PGIKeq*PGIKg6p)) + G6P/PGIKg6p))/(1 + F6P/PGIKf6p + G6P/PGIKg6p)
PGK ADP + BPG = ATP + P3G

(PGK1*PGKkcat*(ADP/PGKKadp)^(-1 + PGKnHadp)*((ADP*BPG)/(PGKKadp*PGKKbpg) - (ATP*P3G)/(PGKKadp*PGKKbpg*PGKKeq)))/((1 + (ADP/PGKKadp)^PGKnHadp + ATP/PGKKatp)*(1 + BPG/PGKKbpg + P3G/PGKKp3g))
PGM G6P = G1P

(PGMVmax*(-(G1P/(PGMKeq*PGMKg6p)) + G6P/PGMKg6p))/(1 + G1P/PGMKg1p + G6P/PGMKg6p)
PYKCDC19 PYKCDC19 ADP + PEP = ATP + PYR

CDC19 * PYKCDC19kcat * (ADP * PEP - ATP * PYR / KeqPYK) / (PYKCDC19Kadp * PYKCDC19Kpep * (1 + ADP / PYKCDC19Kadp + ATP / PYKCDC19Katp) * (1 + PYKCDC19L0 * (1 + ATP / PYKCDC19Kiatp) / (1 + F16bP / PYKCDC19Kf16p) + PEP / PYKCDC19Kpep + PYR / PYKCDC19Kpyr))
PYKPYK2 PYKPYK2 ADP + PEP = ATP + PYR

PYK2 * PYKPYK2kcat * (ADP * PEP - ATP * PYR / KeqPYK) / (PYKPYK2Kadp * PYKPYK2Kpep * (1 + ADP / PYKPYK2Kadp + ATP / PYKPYK2Katp) * (1 + PYKPYK2L0 * (1 + ATP / PYKPYK2Kiatp) / (1 + F16bP / PYKPYK2Kf16p) + PEP / PYKPYK2Kpep + PYR / PYKPYK2Kpyr))
TDHTDH1 GAP + NAD = BPG + NADH

(TDH1*TDHTDH1kcat*((GAP*NAD)/(TDHTDH1Kgap*TDHTDH1Knad) - (BPG*NADH)/(KeqTDH*TDHTDH1Kgap*TDHTDH1Knad)))/((1 + BPG/TDHTDH1Kbpg + GAP/TDHTDH1Kgap)*(1 + NAD/TDHTDH1Knad + NADH/TDHTDH1Knadh))
TDHTDH2 GAP + NAD = BPG + NADH

(TDH2*TDHTDH2kcat*((GAP*NAD)/(TDHTDH2Kgap*TDHTDH2Knad) - (BPG*NADH)/(KeqTDH*TDHTDH2Kgap*TDHTDH2Knad)))/((1 + BPG/TDHTDH2Kbpg + GAP/TDHTDH2Kgap)*(1 + NAD/TDHTDH2Knad + NADH/TDHTDH2Knadh))
TDHTDH3 GAP + NAD = BPG + NADH

(TDH3*TDHTDH3kcat*((GAP*NAD)/(TDHTDH3Kgap*TDHTDH3Knad) - (BPG*NADH)/(KeqTDH*TDHTDH3Kgap*TDHTDH3Knad)))/((1 + BPG/TDHTDH3Kbpg + GAP/TDHTDH3Kgap)*(1 + NAD/TDHTDH3Knad + NADH/TDHTDH3Knadh))
TPI DHAP = GAP

(TPI1*TPIkcat*(DHAP - GAP/TPIKeq))/(TPIKdhap*(1 + DHAP/TPIKdhap + (GAP*(1 + GAP^4/TPIKigap^4))/TPIKgap))
TPP T6P = TRH

(TPPVmax*T6P)/(TPPKt6p*(1 + T6P/TPPKt6p))
TPS G6P + UDG = T6P + UDP

(TPSVmax*G6P*UDG)/(TPSKg6p*TPSKudg*(1 + G6P/TPSKg6p)*(1 + UDG/TPSKudg))
UGP G1P + UTP = UDG

(UGPVmax*G1P*UTP)/(UGPKg1p*UGPKutp*(UGPKiutp/UGPKutp + G1P/UGPKg1p + (UGPKiutp*UDG)/(UGPKiudg*UGPKutp) + (G1P*UDG)/(UGPKg1p*UGPKiudg) + UTP/UGPKutp + (G1P*UTP)/(UGPKg1p*UGPKutp)))
acetatebranch AcAld + NAD = NADH + ACE

acetatebranchk*AcAld*NAD
succinatebranch PYR + {3.0}NAD = {0.75}SUC + {3.0}NADH

succinatebranchk*NAD*PYR
udptoutp ATP + UDP = ADP + UTP

udptoutpk*ATP*UDP

Global parameters

Id Value
ADH1 0.163908510928009
ADH5 0.00424998422487687
ADHADH1Kacald 0.4622
ADHADH1Ketoh 17.0
ADHADH1Kiacald 1.1
ADHADH1Kietoh 90.0
ADHADH1Kinad 0.92
ADHADH1Kinadh 0.031
ADHADH1Knad 0.17
ADHADH1Knadh 0.11
ADHADH1kcat 176.0
ADHADH5Kacald 1.11
ADHADH5Ketoh 17.0
ADHADH5Kiacald 1.1
ADHADH5Kietoh 90.0
ADHADH5Kinad 0.92
ADHADH5Kinadh 0.031
ADHADH5Knad 0.17
ADHADH5Knadh 0.11
ADHADH5kcat 0.0
AKKeq 0.45
AKk 0.75
ATPaseKatp 3.0
ATPaseVmax 6.16
CDC19 2.0483901071712
ENO1 0.686371954155832
ENO2 1.97444629317817
ENOENO1Kp2g 0.043
ENOENO1Kpep 0.5
ENOENO1kcat 7.6
ENOENO2Kp2g 0.104
ENOENO2Kpep 0.5
ENOENO2kcat 19.87
EXTERNAL 0.0
F26bP 0.003
FBA1 1.33839465704882
FBAKdhap 2.0
FBAKeq 0.069
FBAKf16bp 0.4507
FBAKgap 2.4
FBAKigap 10.0
FBAkcat 4.139
GLK1 0.0450869624419226
GPD1 0.00683511177089872
GPD2 0.000793405666424228
GPDKadp 2.0
GPDKatp 0.73
GPDKdhap 0.54
GPDKeq 10000.0
GPDKfbp 4.8
GPDKg3p 1.2
GPDKnad 0.93
GPDKnadh 0.023
GPDVmax 0.783333333333333
GPM1 0.73000029889707
GPMKeq 0.19
GPMKp2g 1.41
GPMKp3g 1.2
GPMkcat 400.0
GPPKg3p 3.5
GPPVmax 0.883333333333333
HOR2 0.0054734695639756
HXK1 0.0167807457149784
HXK2 0.0613313539705155
HXKGLK1Kadp 0.23
HXKGLK1Katp 0.865
HXKGLK1Kg6p 30.0
HXKGLK1Kglc 0.0106
HXKGLK1kcat 0.0721
HXKHXK1Kadp 0.23
HXKHXK1Katp 0.293
HXKHXK1Kg6p 30.0
HXKHXK1Kglc 0.15
HXKHXK1Kit6p 0.2
HXKHXK1kcat 10.2
HXKHXK2Kadp 0.23
HXKHXK2Katp 0.195
HXKHXK2Kg6p 30.0
HXKHXK2Kglc 0.2
HXKHXK2Kit6p 0.04
HXKHXK2kcat 63.1
HXTKglc 0.9
HXTKi 0.91
HXTVmax 3.35
KeqADH 14492.7536231884
KeqENO 6.7
KeqHXK 2000.0
KeqPYK 6500.0
KeqTDH 0.00533412710224736
NA 602214000000000000000
PDC1 1.06781077822834
PDC5 0.0123547443267676
PDC6 0.00654086421106118
PDCPDC1Kpyr 8.5
PDCPDC1kcat 12.14
PDCPDC5Kpyr 7.08
PDCPDC5kcat 10.32
PDCPDC6Kpyr 2.92
PDCPDC6kcat 9.21
PFK1 0.0467850299063124
PFK2 0.0390366215332091
PFKCamp 0.0845
PFKCatp 3.0
PFKCf16 0.397
PFKCf26 0.0174
PFKCiatp 100.0
PFKKadp 1.0
PFKKamp 0.0995
PFKKatp 0.71
PFKKeq 800.0
PFKKf16 0.111
PFKKf26 0.000682
PFKKf6p 0.1
PFKKiatp 0.65
PFKL0 0.66
PFKgR 5.12
PFKkcat 209.6
PGI1 0.1382907072901
PGIKeq 0.29
PGIKf6p 0.307
PGIKg6p 1.0257
PGIkcat 487.36
PGK1 0.257656912658955
PGKKadp 0.2
PGKKatp 1.99
PGKKbpg 0.003
PGKKeq 3200.0
PGKKp3g 4.58
PGKkcat 58.6
PGKnHadp 2.0
PGM1 0.00326229546307459
PGM2 0.00125868877176552
PGMKeq 0.1667
PGMKg1p 0.023
PGMKg6p 0.05
PGMVmax 0.12762
PYK2 0.00606993527217899
PYKCDC19Kadp 0.243
PYKCDC19Katp 1.5
PYKCDC19Kf16p 0.2
PYKCDC19Kiatp 9.3
PYKCDC19Kpep 0.281
PYKCDC19Kpyr 21.0
PYKCDC19L0 100.0
PYKCDC19kcat 20.146
PYKPYK2Kadp 0.3
PYKPYK2Katp 1.5
PYKPYK2Kf16p 0.2
PYKPYK2Kiatp 9.3
PYKPYK2Kpep 0.19
PYKPYK2Kpyr 21.0
PYKPYK2L0 100.0
PYKPYK2kcat 0.0
RHR2 0.0511804773718313
TDH1 0.350864642801396
TDH2 0.0
TDH3 4.20440474648547
TDHTDH1Kbpg 0.0098
TDHTDH1Kgap 0.495
TDHTDH1Knad 0.09
TDHTDH1Knadh 0.06
TDHTDH1kcat 19.12
TDHTDH2Kbpg 0.0098
TDHTDH2Kgap 0.77
TDHTDH2Knad 0.09
TDHTDH2Knadh 0.06
TDHTDH2kcat 8.633
TDHTDH3Kbpg 0.909
TDHTDH3Kgap 0.423
TDHTDH3Knad 0.09
TDHTDH3Knadh 0.06
TDHTDH3kcat 18.162
TPI1 0.294357819645508
TPIKdhap 6.454
TPIKeq 0.045
TPIKgap 5.25
TPIKigap 35.1
TPIkcat 564.38
TPPKt6p 0.5
TPPVmax 2.33999999999999
TPS1 0.00339248174237065
TPS2 0.00265985181347494
TPSKg6p 3.8
TPSKudg 0.886
TPSVmax 0.49356
UGP1 0.00620211419860714
UGPKg1p 0.32
UGPKiudg 0.0035
UGPKiutp 0.11
UGPKutp 0.11
UGPVmax 13.2552
acetatebranchk 0.00554339592436782
cell 1.0
energycharge 0.0
extracellular 1.0
fitconc 0.0
succinatebranchk 0.0
sumAXP 6.02
sumNAD 1.59
sumPXG 0.0
sumUXP 1.39784619487425
udptoutpk 0.0745258294103764
volume 0.000000000000005

Local parameters

Id Value Reaction

Assignment rules

fitconc = Sqrt((1 - (NA*sumPXG*volume)/1618640)^2 + (1 - (NA*volume*DHAP)/3496987)^2 + (1 - (NA*volume*F16bP)/13800392)^2 + (1 - (NA*volume*F6P)/708930)^2 + (1 - (NA*volume*G6P)/2326001)^2 + (1 - (NA*volume*GAP)/951170)^2 + (1 - (NA*volume*GLC)/18909525)^2 + (1 - (NA*volume*PEP)/1836769)^2 + (1 - (NA*volume*PYR)/6348755)^2)/3
sumPXG = P2G + P3G
energycharge = (ADP/2 + ATP)/sumAXP

Rate rules

Algebraic rules

Trigger Assignments